Cttn (MGI:MGI:99695)
GO-CAM causal activity model. Organism: Mus musculus.

Annotated activities:
- Cttn acts causally upstream of or within dendritic spine maintenance [PMID 23365224]
- Cttn acts causally upstream of or within substrate-dependent cell migration, cell extension (occurs in fibroblast) [PMID 19414610]
- Cttn acts causally upstream of or within negative regulation of extrinsic apoptotic signaling pathway [PMID 22660580]
- Cttn has protein binding; input Abl2 [PMID 19414610]
Other statements:
- Cttn (located in cell cortex) [PMID 12913069]
- Cttn (located in cytoplasm) [PMID 12913069]
- Cttn (located in lamellipodium (part of fibroblast)) [PMID 19414610]
- Cttn (located in lamellipodium) [PMID 12913069]
- Cttn (located in podosome (part of fibroblast)) [PMID 17893324]